Pathway figure: Mechanism of trained immunity and related research
Paper: Integrating Subacute Ruminal Acidosis, Lipopolysaccharide, and Trained Immunity: A Comprehensive Review. Guobin Hou, et al. Int J Biol Sci. 2025;21(6). PMC12035889, F4
Automatic matches of the figure's words to Homo sapiens gene names (unchecked): TLR2, IGF1R, TLR4, NOD2, MTOR

Caption: The mechanism of trained immunity and related research. (a) Priming stimulus and secondary stimulus for trained immunity. Following the initial stimulation, innate immune cells undergo epigenetic modifications and metabolic reprogramming, releasing a small amount of pro-inflammatory cytokines. Subsequent heterologous stimulation leads to an enhanced immune response and an increased release of pro-inflammatory cytokines. (b) Specific innate immune cells contribute to trained immunity. (c) Common metabolic and epigenetic pathways in trained immunity involve the activation of the mTOR signaling pathway and subsequent glycolysis, initiated by BCG vaccine, β-Glucan, and OxLDL. (d) Trained immunity in animals
